Curated chemical-gene interactions, Comparative Toxicogenomics Database (part 2 of 2)
Organism: Homo sapiens

- Avosentan affects the reaction [[the compound co-treated with Levonorgestrel] affects the expression of FSHB protein] (PMID 17190377)
- [the compound co-treated with Cyproterone Acetate] results in decreased expression of FSHB protein (PMID 16002536)
- [the compound co-treated with Levonorgestrel] results in decreased expression of FSHB protein (PMID 16291413)
- [the compound co-treated with Levonorgestrel] results in decreased expression of GAS6 protein (PMID 17717130)
- [the compound co-treated with Levonorgestrel] results in increased expression of GH1 protein (PMID 11172797)
- the compound inhibits the reaction [Tetradecanoylphorbol Acetate results in increased expression of GJA1 protein] (PMID 10633228)
- the compound inhibits the reaction [HSD11B1 protein results in increased reduction of 4-(N-methyl-N-nitrosamino)-1-(3-pyridyl)-1-butanone] (PMID 28257955)
- [the compound co-treated with drospirenone] results in increased expression of HSPD1 mRNA (PMID 19631796)
- [the compound co-treated with Cholic Acids] affects the expression of HSPH1 mRNA (PMID 27344345)
- [the compound co-treated with Cholic Acids] affects the expression of IDI1 mRNA (PMID 27344345)
- [the compound co-treated with Cyproterone Acetate] results in decreased expression of IGF1 protein (PMID 16002536)
- [the compound co-treated with dienogest] results in decreased expression of IGF1 protein (PMID 11172797)
- [the compound co-treated with Levonorgestrel] results in decreased expression of IGF1 protein (PMID 11172797)
- [the compound co-treated with Cholic Acids] affects the expression of IL1RL1 mRNA (PMID 27344345)
- [the compound co-treated with Cholic Acids] affects the expression of ITGB2 mRNA (PMID 27344345)
- [Cyproterone Acetate co-treated with the compound] results in decreased expression of KLK2 protein (PMID 10687981)
- [Cyproterone Acetate co-treated with the compound] results in decreased expression of KLK3 protein (PMID 10687981)
- [the compound co-treated with Cholic Acids] affects the expression of KNG1 mRNA (PMID 27344345)
- [Desogestrel co-treated with the compound] results in increased expression of LDLR protein (PMID 17900441)
- [Levonorgestrel co-treated with the compound] results in decreased expression of LDLR protein (PMID 17900441)
- Avosentan affects the reaction [[the compound co-treated with Levonorgestrel] affects the expression of LHB protein] (PMID 17190377)
- [the compound co-treated with Cyproterone Acetate] results in decreased expression of LHB protein (PMID 16002536)
- [the compound co-treated with Desogestrel] results in decreased expression of LHB protein (PMID 17105841)
- [the compound co-treated with Levonorgestrel] results in decreased expression of LHB protein (PMID 16291413)
- Simvastatin promotes the reaction [[the compound co-treated with Desogestrel] results in decreased expression of LHB protein] (PMID 17105841)
- Fulvestrant inhibits the reaction [the compound results in increased activity of MAPK1 protein] (PMID 14710592)
- [the compound co-treated with Cadmium Chloride] results in increased expression of MT2A mRNA (PMID 23135549)
- [the compound co-treated with drospirenone] results in decreased expression of NOS2 mRNA (PMID 19631796)
- the compound inhibits the reaction [pregna-4,17-diene-3,16-dione results in decreased activity of NR1H4 protein] (PMID 25257666)
- PRKACA protein affects the reaction [the compound results in decreased expression of NR1H4 mRNA] (PMID 27743861)
- PRKACA protein affects the reaction [the compound results in decreased phosphorylation of NR1H4 protein] (PMID 27743861)
- PRKACB protein affects the reaction [the compound results in decreased expression of NR1H4 mRNA] (PMID 27743861)
- PRKACB protein affects the reaction [the compound results in decreased phosphorylation of NR1H4 protein] (PMID 27743861)
- the compound binds to and results in increased activity of NR1I2 protein (PMID 16054614, 33049310)
- the compound binds to and results in increased activity of PGR protein (PMID 25752796)
- [the compound co-treated with dienogest] results in decreased expression of PLAT protein (PMID 15288212)
- [the compound co-treated with estradiol valerate-dienogest] results in decreased expression of PLAT protein (PMID 15288212)
- [the compound co-treated with Gestodene] results in decreased expression of PLAT protein (PMID 12618251)
- [the compound co-treated with Gestodene] results in increased activity of PLAT protein (PMID 12618251)
- [the compound co-treated with Levonorgestrel] results in decreased expression of PLAT protein (PMID 12618251, 15157790, 15288212)
- [the compound co-treated with Levonorgestrel] results in increased activity of PLAT protein (PMID 12618251)
- [the compound co-treated with norgestimate] results in decreased expression of PLAT protein (PMID 12618251)
- [the compound co-treated with norgestimate] results in increased activity of PLAT protein (PMID 12618251)
- [the compound binds to Norethindrone] which results in increased expression of PLG protein (PMID 14561536)
- [the compound co-treated with Gestodene] results in increased activity of PLG protein (PMID 11720199)
- [the compound co-treated with Gestodene] results in increased expression of PLG protein (PMID 12618251)
- [the compound co-treated with Levonorgestrel] results in increased expression of PLG protein (PMID 12618251, 15157790)
- [the compound co-treated with norgestimate] results in increased expression of PLG protein (PMID 12618251)
- [Cyproterone Acetate co-treated with the compound] results in decreased expression of PRL protein (PMID 3157511)
- [the compound binds to Norethindrone] which results in increased expression of PROC protein (PMID 14561536)
- [the compound co-treated with dienogest] results in increased activity of PROC protein (PMID 15288212)
- [the compound co-treated with estradiol valerate-dienogest] results in increased activity of PROC protein (PMID 15288212)
- [the compound co-treated with Gestodene] affects the expression of PROC protein (PMID 11720199)
- [the compound co-treated with Gestodene] results in increased activity of PROC protein (PMID 11994571)
- [the compound co-treated with Gestodene] results in increased expression of PROC (PMID 15669648)
- [the compound co-treated with Gestodene] results in increased expression of PROC protein (PMID 12618251)
- [the compound co-treated with Levonorgestrel] results in increased activity of PROC protein (PMID 15288212)
- [the compound co-treated with Levonorgestrel] results in increased expression of PROC protein (PMID 12618251, 14551147)
- [the compound co-treated with norgestimate] results in increased expression of PROC protein (PMID 12618251)
- [the compound co-treated with Cholic Acids] affects the expression of PROS1 mRNA (PMID 27344345)
- [the compound co-treated with dienogest] results in decreased expression of PROS1 protein (PMID 15288212)
- [the compound co-treated with estradiol valerate-dienogest] results in decreased expression of PROS1 protein (PMID 15288212)
- [the compound co-treated with Gestodene] affects the expression of PROS1 protein (PMID 11720199)
- [the compound co-treated with Gestodene] results in decreased activity of PROS1 protein (PMID 11994571)
- [the compound co-treated with Gestodene] results in decreased expression of PROS1 protein (PMID 12618251, 16522526, 8950781)
- [the compound co-treated with Gestodene] results in increased expression of PROS1 (PMID 15669648)
- [the compound co-treated with Levonorgestrel] results in decreased activity of PROS1 protein (PMID 14551147)
- [the compound co-treated with Levonorgestrel] results in decreased expression of PROS1 protein (PMID 12618251)
- [the compound co-treated with norgestimate] results in decreased expression of PROS1 protein (PMID 12618251)
- Furosemide inhibits the reaction [the compound results in increased expression of REN protein] (PMID 11095476)
- [the compound affects the expression of TRA2B protein] which affects the splicing of SCARB1 mRNA (PMID 17673517)
- [the compound co-treated with Cholic Acids] affects the expression of SCARB1 mRNA (PMID 27344345)
- [the compound co-treated with Cholic Acids] affects the expression of SDC1 mRNA (PMID 27344345)
- [the compound co-treated with Levonorgestrel] results in increased expression of SERPINA5 protein (PMID 14551147)
- [the compound co-treated with drospirenone] results in increased expression of SERPINA6 protein (PMID 11245553)
- [the compound co-treated with norgestimate] results in increased expression of SERPINA6 protein (PMID 16982228)
- [the compound co-treated with norgestimate] results in increased expression of SERPINA7 protein (PMID 16982228)
- [the compound binds to Norethindrone] which results in decreased expression of SERPINC1 protein (PMID 14561536)
- [the compound co-treated with dienogest] results in decreased activity of SERPINC1 protein (PMID 15288212)
- [the compound co-treated with estradiol valerate-dienogest] results in decreased activity of SERPINC1 protein (PMID 15288212)
- [the compound co-treated with Gestodene] results in decreased activity of SERPINC1 protein (PMID 11994571)
- [the compound co-treated with Gestodene] results in decreased expression of SERPINC1 protein (PMID 12618251)
- [the compound co-treated with Levonorgestrel] results in decreased activity of SERPINC1 protein (PMID 15288212)
- [the compound co-treated with Levonorgestrel] results in decreased expression of SERPINC1 protein (PMID 12618251, 14981370)
- [the compound co-treated with norgestimate] results in decreased expression of SERPINC1 protein (PMID 12618251)
- [the compound co-treated with Cholic Acids] affects the expression of SERPIND1 mRNA (PMID 27344345)
- [the compound co-treated with Gestodene] results in increased expression of SERPIND1 (PMID 15669648)
- [the compound binds to Norethindrone] which results in decreased expression of SERPINE1 protein (PMID 14561536)
- [the compound co-treated with dienogest] results in decreased expression of SERPINE1 protein (PMID 15288212)
- [the compound co-treated with estradiol valerate-dienogest] results in decreased expression of SERPINE1 protein (PMID 15288212)
- [the compound co-treated with Gestodene] results in increased activity of SERPINE1 protein (PMID 15504374)
- [the compound co-treated with Levonorgestrel] results in decreased activity of SERPINE1 protein (PMID 14981370)
- [the compound co-treated with Levonorgestrel] results in decreased expression of SERPINE1 protein (PMID 15157790, 15288212)
- [the compound co-treated with drospirenone] results in increased expression of SHBG protein (PMID 11245553)
- [the compound co-treated with Gestodene] results in increased expression of SHBG protein (PMID 10899481)
- [the compound co-treated with Levonorgestrel] results in increased expression of SHBG protein (PMID 12586319, 14981370, 17519148)
- [the compound co-treated with norgestimate] results in increased expression of SHBG protein (PMID 12586319, 16982228)
- [the compound co-treated with ST 1435] results in increased expression of SHBG protein (PMID 17519148)
- [the compound co-treated with Cholic Acids] affects the expression of SLC22A7 mRNA (PMID 27344345)
- [the compound co-treated with Cholic Acids] affects the expression of SLC51B mRNA (PMID 27344345)
- [the compound co-treated with Cholic Acids] affects the expression of STIP1 mRNA (PMID 27344345)
- [Quercetin co-treated with SULT1A1 protein] results in decreased sulfation of the compound (PMID 15483196)
- SULT1A1 protein results in increased metabolism of the compound (PMID 10623578)
- [2,6-dichloro-4-nitrophenol co-treated with SULT1A3 protein] results in decreased sulfation of the compound (PMID 15483196)
- [Estrone co-treated with SULT1A3 protein] results in decreased sulfation of the compound (PMID 15483196)
- [Quercetin co-treated with SULT1A3 protein] results in decreased sulfation of the compound (PMID 15483196)
- SULT1A3 protein results in increased sulfation of the compound (PMID 15483196)
- SULT1B1 protein results in increased metabolism of the compound (PMID 10623578)
- [2,6-dichloro-4-nitrophenol co-treated with SULT1E1 protein] results in decreased sulfation of the compound (PMID 15483196)
- [Estrone co-treated with SULT1E1 protein] results in decreased sulfation of the compound (PMID 15483196)
- Ethanol inhibits the reaction [SULT1E1 protein results in increased sulfation of the compound] (PMID 14570759)
- [Quercetin co-treated with SULT1E1 protein] results in decreased sulfation of the compound (PMID 15483196)
- SULT1E1 protein results in increased sulfation of the compound (PMID 14570759, 15483196)
- Celecoxib affects the reaction [[Phosphoadenosine Phosphosulfate co-treated with SULT2A1 protein] affects the sulfation of the compound] (PMID 15483193)
- [Phosphoadenosine Phosphosulfate co-treated with SULT2A1 protein] affects the sulfation of the compound (PMID 15483193)
- SULT2A1 protein affects the metabolism of [Phosphoadenosine Phosphosulfate co-treated with the compound] (PMID 15483193)
- SULT2A1 protein results in increased metabolism of the compound (PMID 10623578)
- the compound results in decreased expression of and results in decreased secretion of TFPI protein (PMID 17029634)
- [the compound co-treated with Cyproterone Acetate] results in decreased expression of TFRC protein (PMID 16002536)
- [the compound co-treated with Gestodene] results in decreased expression of THBD protein (PMID 8950781)
- [the compound co-treated with Levonorgestrel] results in increased expression of TNF protein (PMID 15769986)
- [the compound co-treated with Lipopolysaccharides] results in increased expression of TNF protein (PMID 36113621)
- [the compound co-treated with Cholic Acids] affects the expression of TXNRD1 mRNA (PMID 27344345)
- chrysin promotes the reaction [UGT1A1 protein affects the glucuronidation of the compound] (PMID 10950852)
- UGT1A1 gene mutant form results in decreased glucuronidation of the compound analog (PMID 17898154)
- UGT1A1 protein affects the metabolism of the compound (PMID 15286053)
- UGT1A1 protein results in increased glucuronidation of the compound (PMID 12756209)
- UGT1A1 protein results in increased glucuronidation of the compound analog (PMID 17898154)
- UGT1A8 protein results in increased glucuronidation of the compound analog (PMID 17898154)
- UGT2B7 protein results in increased glucuronidation of the compound analog (PMID 17898154)
- [the compound co-treated with Desogestrel] results in decreased expression of VCAM1 protein (PMID 17105841)
- [the compound co-treated with Levonorgestrel] results in decreased expression of VCAM1 protein (PMID 15769986)
- [the compound co-treated with Norethindrone Acetate] results in decreased expression of VCAM1 protein (PMID 17903073)
- Simvastatin promotes the reaction [[the compound co-treated with Desogestrel] results in decreased expression of VCAM1 protein] (PMID 17105841)
- [the compound co-treated with Gestodene] results in increased expression of VWF protein (PMID 12616983)

Effects on cell and tissue processes:
- the compound inhibits the reaction [LHB protein results in increased cAMP biosynthetic process], in Leydig Cells, Cell Line, Tumor (PMID 31212720)
- the compound affects the reaction [Dinitrochlorobenzene results in increased cell death], in Caco-2 Cells (PMID 24685904)
- the compound affects the reaction [Paraquat results in increased cell death], in Caco-2 Cells (PMID 24685904)
- Probenecid affects the reaction [the compound affects the reaction [Dinitrochlorobenzene results in increased cell death]], in Caco-2 Cells (PMID 24685904)
- Probenecid affects the reaction [the compound affects the reaction [Paraquat results in increased cell death]], in Caco-2 Cells (PMID 24685904)
- the compound results in increased cell population proliferation, in MCF-7 Cells (PMID 24062438, 24213142)
- Fulvestrant inhibits the reaction [the compound results in increased cell population proliferation], in MCF-7 Cells (PMID 24213142)
- the compound inhibits the reaction [Norepinephrine results in increased lipid catabolic process], in Abdomen, Adipose Tissue (PMID 2116375)
- the compound results in increased positive regulation of cell death, in HEK293 Cells (PMID 25257666)
- [Estradiol co-treated with Estrone co-treated with the compound co-treated with Estriol co-treated with Diethylstilbestrol co-treated with Estradiol co-treated with 4-tert-octylphenol co-treated with 4-nonylphenol co-treated with bisphenol A] results in increased positive regulation of cell population proliferation, in MCF-7 Cells (PMID 29783106)
- [Estradiol co-treated with Estrone co-treated with the compound co-treated with Estriol co-treated with Diethylstilbestrol] results in increased positive regulation of cell population proliferation, in MCF-7 Cells (PMID 29783106)
- [Estradiol co-treated with the compound co-treated with Estradiol co-treated with bisphenol A] results in increased positive regulation of cell population proliferation, in MCF-7 Cells (PMID 29783106)
- [Estrone co-treated with the compound co-treated with 4-tert-octylphenol] results in increased positive regulation of cell population proliferation, in MCF-7 Cells (PMID 29783106)
- [the compound co-treated with Diethylstilbestrol co-treated with 4-tert-octylphenol co-treated with 4-nonylphenol co-treated with bisphenol A] results in increased positive regulation of cell population proliferation, in MCF-7 Cells (PMID 29783106)
- [the compound co-treated with Estriol co-treated with Estradiol co-treated with 4-nonylphenol] results in increased positive regulation of cell population proliferation, in MCF-7 Cells (PMID 29783106)
- the compound results in increased positive regulation of cell population proliferation, in MCF-7 Cells (PMID 29783106, 35307500)
- the compound results in increased positive regulation of intracellular estrogen receptor signaling pathway, in Mammary Glands, Human, Cell Line, Tumor (PMID 27473340)
- the compound results in increased positive regulation of mitotic cell cycle, in MCF-7 Cells (PMID 35307500)
- [the compound co-treated with Desogestrel] affects regulation of blood pressure, in Cardiovascular System (PMID 2949757)
- the compound affects the reaction [AHR protein affects regulation of intracellular signal transduction], in Colon, Cell Line, Tumor (PMID 23135549)
- the compound results in decreased xenobiotic catabolic process, in Liver, Microsomes (PMID 7908050)
- [the compound results in decreased xenobiotic catabolic process] which results in decreased hydroxylation of Paclitaxel, in Liver, Microsomes (PMID 7908050)
- [[the compound results in decreased xenobiotic catabolic process] which results in decreased hydroxylation of Paclitaxel] which results in decreased chemical synthesis of 6-hydroxytaxol, in Liver, Microsomes (PMID 7908050)

Compound: Ethinyl Estradiol (MeSH D004997)
